NPAT: innate immunity interactions
Curated in InnateDB. Organism: Homo sapiens.

- ZNF219 interacts with NPAT (physical association). anti tag coimmunoprecipitation, epithelial cell, embryonic kidney cell line, PMID 26186194